trichome monoterpenes biosynthesis (MetaCyc pathway; reactions matched in BKMS-react)

1. dimethylallyl diphosphate + isopentenyl diphosphate = diphosphate + neryl diphosphate
   enzyme: nerylneryl diphosphate synthase (EC 2.5.1.142); dimethylallylcistransferase (EC 2.5.1.28); (2Z,6Z)-farnesyl diphosphate synthase (EC 2.5.1.92)
   note: the first step of two-step reaction (see R09633, R01659+R12638)   the first step of three-step reaction (see R11940, R01659+R12638+R12639); natural substrates
   ids: KEGG R01659; MetaCyc DIMETHYLALLYLCISTRANSFERASE-RXN; BRENDA BR47541
2. (2Z)-neryl diphosphate = limonene + diphosphate
   enzyme: alpha-humulene synthase (EC 4.2.3.104) [Arabidopsis thaliana TPS21]; (+)-car-3-ene synthase (EC 4.2.3.107); no enzyme assigned
   note: natural substrates
   ids: MetaCyc RXN-11288; BRENDA BS444502
3. neryl diphosphate = beta-phellandrene + diphosphate
   enzyme: beta-phellandrene synthase (neryl-diphosphate-cyclizing) (EC 4.2.3.51)
   note: natural substrates
   ids: MetaCyc RXN-8584; BRENDA BR49350
4. neryl diphosphate = (-)-alpha-pinene + diphosphate
   enzyme: no enzyme assigned; (-)-alpha-pinene synthase (EC 4.2.3.119)
   note: natural substrates
   ids: MetaCyc RXN-11284; BRENDA BS418948
5. neryl diphosphate = alpha-terpinene + diphosphate
   enzyme: no enzyme assigned
   note: natural substrates
   ids: MetaCyc RXN-11279
6. neryl diphosphate = (+)-2-carene + diphosphate
   enzyme: no enzyme assigned
   note: natural substrates
   ids: MetaCyc RXN-11282
7. neryl diphosphate = alpha-phellandrene + diphosphate
   enzyme: no enzyme assigned
   note: natural substrates
   ids: MetaCyc RXN-11286
Gene names in square brackets are Swiss-Prot proteins with that EC number.